Mecamylamine Drug Metabolism (SMP0130861, PW132529)

Organism: Homo sapiens
Category: Metabolite Pathway / Metabolic

Summary
Mecamylamine is a drug that is not metabolized by the human body as determined by current research and biotransformer analysis. Mecamylamine passes through the liver and is then excreted from the body mainly through the kidney.

Proteins
Solute carrier organic anion transporter family member 1B1 (SLCO1B1, Q9Y6L6)

Compounds and other labels in the diagram
Liver; Mecamylamine

References
PMID 29126136, PMID 10358072, PMID 10601278, PMID 10644574